Equation: 7 isopentenyl diphosphate + (2E)-geranyl diphosphate = all-trans-nonaprenyl diphosphate + 7 diphosphate
Left side:
- 7 x isopentenyl diphosphate [isopentenyl diphosphate(3−)]: CHEBI:128769; formula C5H9O7P2, charge -3; SMILES C=C(C)CCOP(=O)([O-])OP(=O)([O-])[O-]
- (2E)-geranyl diphosphate [geranyl diphosphate(3−)]: CHEBI:58057; formula C10H17O7P2, charge -3; SMILES CC(C)=CCC/C(C)=C/COP(=O)([O-])OP(=O)([O-])[O-]
Right side:
- all-trans-nonaprenyl diphosphate [all-trans-nonaprenyl diphosphate(3−)]: CHEBI:58391; formula C45H73O7P2, charge -3; SMILES CC(C)=CCC/C(C)=C/CC/C(C)=C/CC/C(C)=C/CC/C(C)=C/CC/C(C)=C/CC/C(C)=C/CC/C(C)=C/CC/C(C)=C/COP(=O)([O-])OP(=O)([O-])[O-]
- 7 x diphosphate [diphosphate(3−)]: CHEBI:33019; formula HO7P2, charge -3; SMILES O=P([O-])([O-])OP(=O)([O-])O
Reaction SMILES (left to right): C=C(C)CCOP(=O)([O-])OP(=O)([O-])[O-].C=C(C)CCOP(=O)([O-])OP(=O)([O-])[O-].C=C(C)CCOP(=O)([O-])OP(=O)([O-])[O-].C=C(C)CCOP(=O)([O-])OP(=O)([O-])[O-].C=C(C)CCOP(=O)([O-])OP(=O)([O-])[O-].C=C(C)CCOP(=O)([O-])OP(=O)([O-])[O-].C=C(C)CCOP(=O)([O-])OP(=O)([O-])[O-].CC(C)=CCC/C(C)=C/COP(=O)([O-])OP(=O)([O-])[O-]>>CC(C)=CCC/C(C)=C/CC/C(C)=C/CC/C(C)=C/CC/C(C)=C/CC/C(C)=C/CC/C(C)=C/CC/C(C)=C/CC/C(C)=C/COP(=O)([O-])OP(=O)([O-])[O-].O=P([O-])([O-])OP(=O)([O-])O.O=P([O-])([O-])OP(=O)([O-])O.O=P([O-])([O-])OP(=O)([O-])O.O=P([O-])([O-])OP(=O)([O-])O.O=P([O-])([O-])OP(=O)([O-])O.O=P([O-])([O-])OP(=O)([O-])O.O=P([O-])([O-])OP(=O)([O-])O
Status: approved, chemically balanced.

Enzymes curated in Swiss-Prot (4 proteins, 2 organisms):
- Oryza sativa subsp. japonica (Rice): SPS3 (Q0INZ4; by similarity); SPS1 (Q653T6; experimental; PMID:20421194); SPS2 (Q75HZ9; experimental; PMID:20421194)
- Rhodobacter capsulatus (Rhodopseudomonas capsulata): sdsA (O24743; experimental; PMID:9324242)

Literature: PMID:9324242, PMID:1429508, PMID:1748647, PMID:20421194

Enzyme classification: EC 2.5.1.84, all-trans-nonaprenyl-diphosphate synthase [geranyl-diphosphate specific]
Gene Ontology function: GO:0052923 all-trans-nonaprenyl-diphosphate synthase (geranyl-diphosphate specific) activity
Cross-references: MetaCyc TRANS-OCTAPRENYLTRANSTRANSFERASE-RXN; KEGG R09250
Rhea entry RHEA:27563.
